Complex: Heterotrimeric G protein complex (GNAS-L, GNB5, GNG5)
Species: Homo sapiens
Database: CORUM
Description: GNAS is alternatively spliced, the variant in this complex is GNAS-L.
Synonyms: GNAS-L-GNB5-GNG5 complex; G protein alpha-beta-gamma trime; G-protein alpha(s)-L-beta1-gamma5 complex
Functions: heterotrimeric G-protein complex; signal transduction; regulation of G protein-coupled receptor signaling pathway
Cell line: Sf9 cells
Purification: coimmunoprecipitation
Reference: PMID 25733868

Subunits (3):
- GNAS (GNAS complex locus): Guanine nucleotide-binding protein G(s) subunit alpha isoforms short
- GNB5 (G protein subunit beta 5): Guanine nucleotide-binding protein subunit beta-5
- GNG5 (G protein subunit gamma 5): Guanine nucleotide-binding protein G(I)/G(S)/G(O) subunit gamma-5
